MNXR148449: dATP:depurinated-DNA purinetransferase

Reaction: dATP (MNXM286) + Depurinated DNA (MNXM728958) = DNA adenine (MNXM726875) + 2-deoxyribose 5-triphosphate (MNXM91171)
Not balanced or not checked.
Compounds:
- dATP (MNXM286; chebi:61404), C10H12N5O12P3, charge -4, SMILES NC1=NC=NC2=C1N=CN2[C@H]1C[C@H](O)[C@@H](COP(=O)([O-])OP(=O)([O-])OP(=O)([O-])[O-])O1
- Depurinated DNA (MNXM728958; seedM:cpd12058)
- DNA adenine (MNXM726875; seedM:cpd11755)
- 2-deoxyribose 5-triphosphate (MNXM91171; chebi:72943), C5H9O13P3, charge -4, SMILES O=P([O-])([O-])OP(=O)([O-])OP(=O)([O-])OC[C@H]1O[C@@H](O)C[C@@H]1O
EC numbers: 2.6.99.1 (dATP(dGTP)--DNA purinetransferase)

The same reaction in each source database:
- ModelSEED rxn11580 (dATP:depurinated-DNA purinetransferase; R03904): dATP + Depurinated DNA = Deoxyribose triphosphate + DNA adenine
